EC 3.4.22.60: caspase-7 (BRENDA) (part 3 of 4)
Reaction: strict requirement for an Asp residue at position P1 and has a preferred cleavage sequence of Asp-Glu-Val-Asp-/-

kcat:
- 0.008 s-1 for N-acetyl-Asp-Glu-Val-Asp-p-nitroanilide (mutant protein with thrombin cleavage sites (LVPRGS) at residues 20-25 and 195-200); Homo sapiens [Lee 2010]
- 0.1 s-1 for Ac-VEID-7-amido-4-methylcoumarin (Y230V/W232Y/S234V/Q276D, pH not specified in the publication, temperature not specified in the publication); Homo sapiens [Hill 2016]
- 0.1 s-1 for N-acetyl-Asp-Glu-Val-Asp-p-nitroanilide (mutant protein with thrombin cleavage sites (LVPRGS) at residues 20-25 and inserted after Asp-203); Homo sapiens [Lee 2010]
- 0.9 s-1 for Ac-DEVD-7-amido-4-methylcoumarin (Y230V/W232Y/S234V/Q276D, pH not specified in the publication, temperature not specified in the publication); Homo sapiens [Hill 2016]
- 0.9 s-1 for N-acetyl-PEVD-7-amido-4-trifluoromethylcoumarin (pH 7.2, 37°C); Homo sapiens [Martini 2017]
- 0.9467 s-1 for Ac-DVAD-p-nitroanilide; Homo sapiens [Fang 2006]
- 1.102 s-1 for Ac-LDVAD-p-nitroanilide; Homo sapiens [Fang 2006]
- 1.26 s-1 for Ac-VDVAD-p-nitroanilide; Homo sapiens [Fang 2006]
- 1.9 s-1 for N-acetyl-Asp-Glu-Val-Asp-p-nitroanilide (mutant protein with thrombin cleavage sites (LVPRGS) at residues 20-25 and 195-200, processed with thrombin); Homo sapiens [Lee 2010]
- 10.3 s-1 for acetyl-DEVD-p-nitroanilide (pH 7.2, 37°C); Homo sapiens [Denault 2003]
- 2.4 s-1 for Ac-DEVD-7-amido-4-methylcoumarin (wild-type, pH not specified in the publication, temperature not specified in the publication); Homo sapiens [Hill 2016]
- 2.9 s-1 for N-acetyl-DEVD-7-amido-4-fluoromethylcoumarin (mutant enzyme K40A, in 10 mM PIPES (pH 7.4), 100 mM NaCl, 10% sucrose (w/v), 0.1% CHAPS, 1 mM EDTA and 10 mM dithiothreitol, at 37°C); Homo sapiens [Boucher 2012]
- 3.4 s-1 for N-acetyl-DEVD-7-amido-4-fluoromethylcoumarin (wild type enzyme, in 10 mM PIPES (pH 7.4), 100 mM NaCl, 10% sucrose (w/v), 0.1% CHAPS, 1 mM EDTA and 10 mM dithiothreitol, at 37°C); Homo sapiens [Boucher 2012]
- 3.6 s-1 for N-acetyl-Asp-Glu-Val-Asp-p-nitroanilide (wid-type protein); Homo sapiens [Lee 2010]
- 3.9 s-1 for N-acetyl-DEVD-7-amido-4-fluoromethylcoumarin (mutant enzyme K39A, in 10 mM PIPES (pH 7.4), 100 mM NaCl, 10% sucrose (w/v), 0.1% CHAPS, 1 mM EDTA and 10 mM dithiothreitol, at 37°C); Homo sapiens [Boucher 2012]
- 4.1 s-1 for N-acetyl-DEVD-7-amido-4-fluoromethylcoumarin (mutant enzyme K41A, in 10 mM PIPES (pH 7.4), 100 mM NaCl, 10% sucrose (w/v), 0.1% CHAPS, 1 mM EDTA and 10 mM dithiothreitol, at 37°C); Homo sapiens [Boucher 2012]
- 4.3 s-1 for N-acetyl-DEVD-7-amido-4-fluoromethylcoumarin (mutant enzyme K38A, in 10 mM PIPES (pH 7.4), 100 mM NaCl, 10% sucrose (w/v), 0.1% CHAPS, 1 mM EDTA and 10 mM dithiothreitol, at 37°C); Homo sapiens [Boucher 2012]
- 4.4 s-1 for N-acetyl-Asp-Glu-Val-Asp-p-nitroanilide (mutant protein with thrombin cleavage sites (LVPRGS) at residues 20-25 and inserted after Asp-203, processed with thrombin); Homo sapiens [Lee 2010]
- 4.4 s-1 for N-acetyl-DEVD-7-amido-4-fluoromethylcoumarin (mutant enzyme S37A, in 10 mM PIPES (pH 7.4), 100 mM NaCl, 10% sucrose (w/v), 0.1% CHAPS, 1 mM EDTA and 10 mM dithiothreitol, at 37°C); Homo sapiens [Boucher 2012]
- 5.5 s-1 for acetyl-DEVD-7-amido-4-methylcoumarin (pH 7.0); Homo sapiens [Garcia-Calvo 1999]
- 5.6 s-1 for N-acetyl-DEVD-7-amido-4-trifluoromethylcoumarin (pH 7.2, 37°C); Homo sapiens [Martini 2017]
- 6.08 s-1 for Ac-DVAD-p-nitroanilide; Homo sapiens [Fang 2006]
- 6.08 s-1 for Ac-LDVAD-p-nitroanilide; Homo sapiens [Fang 2006]
- 6.3 s-1 for acetyl-DEVD-7-amido-4-methylcoumarin (pH 7.5); Homo sapiens [Garcia-Calvo 1999]
- 6.9 s-1 for acetyl-DEVD-7-amido-4-fluoromethylcoumarin (pH 7.2, 37°C); Homo sapiens [Denault 2003]
- 9.5 s-1 for N-acetyl-DEVD-7-amido-4-fluoromethylcoumarin (mutant enzyme D23A, in 10 mM PIPES (pH 7.4), 100 mM NaCl, 10% sucrose (w/v), 0.1% CHAPS, 1 mM EDTA and 10 mM dithiothreitol, at 37°C); Homo sapiens [Boucher 2012]

kcat/KM:
- 0.009 mM-1 s-1 for N-acetyl-Asp-Glu-Val-Asp-p-nitroanilide (mutant protein with thrombin cleavage sites (LVPRGS) at residues 20-25 and 195-200); Homo sapiens [Lee 2010]
- 0.83 mM-1 s-1 for N-acetyl-Asp-Glu-Val-Asp-p-nitroanilide (mutant protein with thrombin cleavage sites (LVPRGS) at residues 20-25 and inserted after Asp-203); Homo sapiens [Lee 2010]
- 110 mM-1 s-1 for N-acetyl-DEVD-7-amido-4-fluoromethylcoumarin (mutant enzyme K39A, in 10 mM PIPES (pH 7.4), 100 mM NaCl, 10% sucrose (w/v), 0.1% CHAPS, 1 mM EDTA and 10 mM dithiothreitol, at 37°C); Homo sapiens [Boucher 2012]
- 110 mM-1 s-1 for N-acetyl-DEVD-7-amido-4-fluoromethylcoumarin (wild type enzyme, in 10 mM PIPES (pH 7.4), 100 mM NaCl, 10% sucrose (w/v), 0.1% CHAPS, 1 mM EDTA and 10 mM dithiothreitol, at 37°C); Homo sapiens [Boucher 2012]
- 120 mM-1 s-1 for N-acetyl-DEVD-7-amido-4-fluoromethylcoumarin (mutant enzyme K38A, in 10 mM PIPES (pH 7.4), 100 mM NaCl, 10% sucrose (w/v), 0.1% CHAPS, 1 mM EDTA and 10 mM dithiothreitol, at 37°C); Homo sapiens [Boucher 2012]
- 120 mM-1 s-1 for N-acetyl-DEVD-7-amido-4-fluoromethylcoumarin (mutant enzyme S37A, in 10 mM PIPES (pH 7.4), 100 mM NaCl, 10% sucrose (w/v), 0.1% CHAPS, 1 mM EDTA and 10 mM dithiothreitol, at 37°C); Homo sapiens [Boucher 2012]
- 140 mM-1 s-1 for N-acetyl-DEVD-7-amido-4-fluoromethylcoumarin (mutant enzyme D23A, in 10 mM PIPES (pH 7.4), 100 mM NaCl, 10% sucrose (w/v), 0.1% CHAPS, 1 mM EDTA and 10 mM dithiothreitol, at 37°C); Homo sapiens [Boucher 2012]
- 185 mM-1 s-1 for N-acetyl-DEVD-7-amido-4-trifluoromethylcoumarin (pH 7.2, 37°C); Homo sapiens [Martini 2017]
- 30 mM-1 s-1 for Ac-DEVD-7-amido-4-methylcoumarin (Y230V/W232Y/S234V/Q276D, pH not specified in the publication, temperature not specified in the publication); Homo sapiens [Hill 2016]
- 30 mM-1 s-1 for Ac-VEID-7-amido-4-methylcoumarin (Y230V/W232Y/S234V/Q276D, pH not specified in the publication, temperature not specified in the publication); Homo sapiens [Hill 2016]
- 33.3 mM-1 s-1 for N-acetyl-Asp-Glu-Val-Asp-p-nitroanilide (wild-type protein); Homo sapiens [Lee 2010]
- 4.3 mM-1 s-1 for N-acetyl-PEVD-7-amido-4-trifluoromethylcoumarin (pH 7.2, 37°C); Homo sapiens [Martini 2017]
- 4.7 mM-1 s-1 for N-acetyl-Asp-Glu-Val-Asp-p-nitroanilide (mutant protein with thrombin cleavage sites (LVPRGS) at residues 20-25 and 195-200, processed with thrombin); Homo sapiens [Lee 2010]
- 51.7 mM-1 s-1 for N-acetyl-Asp-Glu-Val-Asp-p-nitroanilide (mutant protein with thrombin cleavage sites (LVPRGS) at residues 20-25 and inserted after Asp-203, processed with thrombin); Homo sapiens [Lee 2010]
- 60 mM-1 s-1 for Ac-DEVD-7-amido-4-methylcoumarin (wild-type, pH not specified in the publication, temperature not specified in the publication); Homo sapiens [Hill 2016]
- 86 mM-1 s-1 for N-acetyl-DEVD-7-amido-4-fluoromethylcoumarin (mutant enzyme K41A, in 10 mM PIPES (pH 7.4), 100 mM NaCl, 10% sucrose (w/v), 0.1% CHAPS, 1 mM EDTA and 10 mM dithiothreitol, at 37°C); Homo sapiens [Boucher 2012]
- 97 mM-1 s-1 for N-acetyl-DEVD-7-amido-4-fluoromethylcoumarin (mutant enzyme K40A, in 10 mM PIPES (pH 7.4), 100 mM NaCl, 10% sucrose (w/v), 0.1% CHAPS, 1 mM EDTA and 10 mM dithiothreitol, at 37°C); Homo sapiens [Boucher 2012]

Specific activity:
- apoptotic activity of active caspase-7, overview; Homo sapiens [Bressenot 2009]

Function:
- active caspase-7 colocalizes with internalized TNF-R1 receptosomes. TNF-induced caspase-7 activation takes place exclusively within TNF receptosomes; Homo sapiens [Edelmann 2011]
- malfunction (caspase-7-deficient MEF cells are not resistance to intrinsic cell death, but remain attached to the extracellular matrix); Mus musculus [Brentnall 2013]
- malfunction (caspase-7-deficient mice still possesses apoptotic cells in the primary enamel knot in a similar distribution to the wild type); Mus musculus [Matalova 2012]
- malfunction (deletion of caspase-7 inhibits TNF-induced cleavage and activation of A-SMase); Homo sapiens [Edelmann 2011]
- malfunction (depletion of caspase-7 from the cytoplasmic extracts of valproate-induced BCBL-1 cells reduces the cleavage of ORF57, and inhibition of caspase-7 activity promotes the expression of ORF59); Homo sapiens [Majerciak 2010]
- malfunction (enzyme-deficient mice show a significant decrease in mineral density of endochondral bones); Mus musculus [Svandova 2014]
- malfunction (mice lacking caspase-7 and its macrophages allow substantial Legionella pneumophila replication. This permissiveness of caspase-7-deficient macrophages to the intracellular pathogen is due to defective delivery of the organism to the lysosome and to delayed cell death during early stages of infection); Mus musculus [Cassidy 2012]
- malfunction (there is a significant decrease in the amount of mineralized tissue in caspase-7 knockout mice); Mus musculus [Matalova 2013]
- physiological function (caspase-7 activation is sufficient to start apoptosis, but it requires mitochondrial contribution to fully commit); Homo sapiens [Mills 2012]
- physiological function (caspase-7 cleavage of Kaposi sarcoma-associated herpesvirus ORF57 in the cytoplasm confers a cellular function against viral lytic gene expression. But only initiator caspase-8, EC 3.4.22.61, is triggered in BCBL-1 cells with lytic KSHV induction by valproate, along with cleavage of expressed ORF57. Caspase-7 is an essential caspase in the cleavage of KSHV ORF57 and plays a key role in ORF57 cleavage in BCBL-1 cells during KSHV lytic infection); Homo sapiens [Majerciak 2010]
- physiological function (caspase-7 influences intramembranous and endochondral bone development); Mus musculus [Svandova 2014]
- physiological function (caspase-7 is directly involved in functional cell differentiation and regulation of the mineralization of dental matrices); Mus musculus [Matalova 2013]
- physiological function (caspase-7 is not essential for apoptosis in the primary enamel knot but possibly fulfills non-apoptotic functions in tooth development); Mus musculus [Matalova 2012]
- physiological function (caspase-7 is required for apoptotic cell detachment and contributes to reactive oxygen species production); Mus musculus [Brentnall 2013]
- physiological function (caspase-7 plays a role in host defense against Legionella pneumophila. Caspase-7 activation during Legionella pneumophila infection restricts growth by promoting early macrophage death and efficient delivery of the organism to the lysosome); Mus musculus [Cassidy 2012]

Localisation:
- active caspase-7 colocalizes with internalized TNF-R1 receptosomes, molecular components of a potential signalling cascade from TNF-R1 to A-SMase via caspase-7 actually localize in the same subcellular compartment. Direct association of caspase-7 and A-SMase within TNF receptosomes; Homo sapiens [Edelmann 2011]
- human caspase-7 is not a nuclear caspase removal of the N-peptide does not allow an active transport or accumulation of human caspase-7 in the nuclei; Homo sapiens [Denault 2003]
- no translocation of active caspase-7 to the nucleus; Homo sapiens [Bressenot 2009]
- cytoplasm; Homo sapiens, Mus musculus [Hayashi 2006, Bressenot 2009, Majerciak 2010, Svandova 2014, Matalova 2013]
- cytosol; Mesocricetus auratus, Homo sapiens, Mus musculus [Pai J.T.; Brown M.S.; Goldstein J.L. 1996, Machleidt 1998, Clarke 2005, Houde 2004]
- nucleus; Homo sapiens [Clarke 2005, Hayashi 2006]
- plasma membrane (juxtamembrane structures); Mesocricetus auratus [Pai J.T.; Brown M.S.; Goldstein J.L. 1996]
- spheroplast (spheroids of HT-29 cells); Homo sapiens [Bressenot 2009]

Source tissue:
- NCI-H358 cell; Homo sapiens [Chiu 2005]
- U3A cell, 2fTGH cell, G8 cell, 1CC cell, 1C5 cell; Homo sapiens [Sironi 2004]
- theca-interstitial cells, preovulatory follicles; Rattus norvegicus [Yacobi 2004]
- ameloblast; Mus musculus [Matalova 2013]
- AN3CA cell (endometrial carcinoma cell line); Homo sapiens [Chan 2009]
- astrocyte (primary); Homo sapiens [Stegh 2008]
- B-lymphocyte (B cells derived from cavity-based B cell lymphoma); Homo sapiens [Majerciak 2010]
- B-lymphoma cell (B cells derived from cavity-based B cell lymphoma); Homo sapiens [Majerciak 2010]
- BCBL-1 cell; Homo sapiens [Majerciak 2010]
- bone (the activated form of caspase-7 is detected from the beginning of ossification during embryonic development and persists postnatally in alveolar and mandibular bones as well as long bones of limbs); Mus musculus [Svandova 2014]
- brain; Mus musculus [Houde 2004]
- brain (low activity); Mus musculus [van de Craen 1997]
- brain cancer cell; Homo sapiens [Stegh 2008]
- carcinoma cell; Homo sapiens [Bressenot 2009]
- Chang cell (conjunctival cell); Homo sapiens [Chen 2006]
- CHO cell; Cricetulus griseus [Dorai 2009]
- DU-145 cell; Homo sapiens [Song 2008]
- egg; Xenopus laevis [Clarke 2005]
- endometrioid carcinoma cell; Homo sapiens [Chan 2009]
- glioblastoma cell; Homo sapiens [Stegh 2008]
- glioma cell; Homo sapiens [Stegh 2008]
- granulosa cell; Rattus norvegicus [Yacobi 2004]
- H4 cell; Homo sapiens [Cassel 2012]
- heart; Mus musculus [van de Craen 1997]
- HEC-1-A cell (endometrial carcinoma cell line); Homo sapiens [Chan 2009]
- HEC-1-B cell (endometrial carcinoma cell line); Homo sapiens [Chan 2009]
- HEK-293 cell; Homo sapiens [Hayashi 2006, Majerciak 2010]
- HEK-293T cell; Homo sapiens [Young 2007, Soares 2011]
- HeLa cell; Homo sapiens [Machleidt 1998, Sironi 2004, Clarke 2005, Hashimoto 2008, Edelmann 2011, Majerciak 2010, Nakatsumi 2010, Mills 2012]
- Hep-G2 cell; Homo sapiens [Hashimoto 2008, Bondarava 2009]
- HL-60 cell; Homo sapiens [Frydrych 2008]
- HOSE 11-12 cell (ovarian epithelial cell line); Homo sapiens [Chan 2009]
- HOSE 17-1 cell (ovarian epithelial cell line); Homo sapiens [Chan 2009]
- HOSE 6-3 cell (ovarian epithelial cell line); Homo sapiens [Chan 2009]
- HRT-18 cell; Homo sapiens [Eleouet 2000]
- HT-29 cell (monolayer cell culture); Homo sapiens [Bressenot 2009]
- J-774 cell; Mus musculus [Walsh 2008]
- JURKAT cell; Homo sapiens [Machleidt 1998, Ethell 2001, Duan 1996, Ohara 2004, Clarke 2005, Walsh 2008, Soares 2011, Edelmann 2011, Nakatsumi 2010]
- K-562 cell; Homo sapiens [Soares 2011]
- KB cell (monolayer cell culture); Homo sapiens [Bressenot 2009]
- kidney; Mus musculus [van de Craen 1997, Houde 2004]
- Leydig cell tumor cell; Mus musculus [Jen 2009]
- liver; Mus musculus, Mesocricetus auratus [van de Craen 1997, Pai J.T.; Brown M.S.; Goldstein J.L. 1996, Houde 2004]
- LN-235 cell; Homo sapiens [Stegh 2008]
- LN-443 cell (a glioma cell line); Homo sapiens [Stegh 2008]
- lung; Mus musculus [van de Craen 1997, Juan 1997]
- lung (fetal lung); Homo sapiens [Juan 1997]
- lymphocyte; Mus musculus [Lamkanfi 2009]
- MA-10 cell; Mus musculus [Jen 2009]
- macrophage; Mus musculus [Cassidy 2012]
- macrophage (bone marrow macrophages prepared from femurs of five to eight-week-old mice); Mus musculus [Akhter 2009]
- MCF-7 cell; Homo sapiens [Twiddy 2006, Song 2008, Walsh 2008, Majerciak 2010]
- MDA-MB-231 cell (monolayer cell culture); Homo sapiens [Bressenot 2009]
- MEF cell; Mus musculus [Brentnall 2013]
- MOLT-4 cell; Homo sapiens [Ohara 2004]
- NCI-H1299 cell; Homo sapiens [Chiu 2005]
- neuroblastoma cell; Homo sapiens [Karki 2008]
- neuroglioma cell; Homo sapiens [Cassel 2012]
- neuron; Homo sapiens [Hayashi 2006]
- odontoblast; Mus musculus [Matalova 2013]
- ovary carcinoma cell; Homo sapiens [Chan 2009]
- OVCA-420 cell (ovarian carcinoma cell line); Homo sapiens [Chan 2009]
- OVCA-429 cell (ovarian carcinoma cell line); Homo sapiens [Chan 2009]
- OVCA-433 cell (ovarian carcinoma cell line); Homo sapiens [Chan 2009]
- OVCAR-3 cell (ovarian carcinoma cell line); Homo sapiens [Chan 2009]
- primary enamel knot; Mus musculus [Matalova 2012]
- RL95-2 cell (endometrial carcinoma cell line); Homo sapiens [Chan 2009]
- sciatic nerve (increased expression of caspase-7 mRNA in the dorsal horn spinal cord by 3 days post-chronic constrictive injury); Rattus norvegicus [Siniscalco 2008]
- SH-SY5Y cell; Homo sapiens [Hayashi 2006]
- SK-N-BE(2) cell; Homo sapiens [Karki 2008]
- SK-N-MC cell; Homo sapiens [Jung 2008]
- skeletal muscle; Mus musculus [van de Craen 1997, Juan 1997]
- skin; Homo sapiens [Strausberg R.L.; Feingold E.A.; Grouse L.H.; Derge J.G.; et al. 2002]
- SKOV-3 cell (ovarian carcinoma cell line); Homo sapiens [Chan 2009]
- spinal cord; Rattus norvegicus [Siniscalco 2008]
- spleen; Mus musculus, Homo sapiens [van de Craen 1997, Lippke 1996, Juan 1997, Houde 2004]
- spleen (getal spleen); Homo sapiens [Juan 1997]
- splenocyte; Mus musculus [Lamkanfi 2009]
- stomach; Mus musculus [Houde 2004]
- T-cell; Homo sapiens [Fernandes-Alnemri 1995]
- T-lymphocyte; Homo sapiens [Ohara 2004]
- tadpole (stage 62 tadpole tail); Xenopus laevis [Nakajima 2000]
- tail (stage 62 tadpole tail); Xenopus laevis [Nakajima 2000]
- telencephalon (precursor neurons); Mus musculus [Houde 2004]
- testis; Mus musculus [van de Craen 1997]
- tooth; Mus musculus [Matalova 2012, Matalova 2013]
- U-373MG cell; Homo sapiens [Stegh 2008]
- U2-OS cell; Homo sapiens [Jung 2008]

Post-translational modification:
- proteolytic modification; Homo sapiens [Lippke 1996]
- proteolytic modification (CPP32 can efficiently cleave proMch3alpha); Homo sapiens [Fernandes-Alnemri 1995]
- proteolytic modification (Mch3alpha is made of two subunits derived from a precursor ProMch3alpha. Asp23 and Asp198 are the most likely processing sites. Bacterially expressed Mch3 has intrinsic autocatalytic and autoactivation activity); Homo sapiens [Fernandes-Alnemri 1995]
- proteolytic modification (activation site is IQAD (P4,P3,P2,P1)); Homo sapiens [Thornberry 1997]
- proteolytic modification (both Mch4 and the serine protease granzyme B cleave proMch3 at a conserved IXXD-S sequence to produce the large and small subunits of the active protease. Mch3 is a target of mature protease in apoptotic cells); Homo sapiens [Fernandes-Alnemri 1996]
- proteolytic modification (caspase-7 possesses two cleavage sites after Asp23 and Asp198); Homo sapiens [Li 2008]
- proteolytic modification (cleavage of procaspase-7 of 35 kDa to the active forms of 31 and 20 kDa, TNF-induced caspase-7 activation takes place exclusively within TNF receptosomes); Homo sapiens [Edelmann 2011]
- proteolytic modification (enzyme is synthesized as an inactive 30000-35000 Da precursor and is thought to be cleaved during apoptosis to generate active fragments of 20000 Da and 10000 Da); Mesocricetus auratus [Pai J.T.; Brown M.S.; Goldstein J.L. 1996]
- proteolytic modification (procaspase-7 is activated by caspase-1 cleavage to caspase-7); Mus musculus [Akhter 2009]
- proteolytic modification (procaspase-7 is activated by processing to the mature caspase-7); Homo sapiens [Jung 2008]
- proteolytic modification (procaspase-7 is cleaved at Asp198 and Asp206 and activated by caspase-2); Homo sapiens [Karki 2008]
- proteolytic modification (the 12000 Da and the 11000 Da polypeptides are generated by processing of the CMH-1 protein at Asp198-Ser199 and to a lesser extent at Asp206-Ala207); Homo sapiens [Denault 2003]
- proteolytic modification (the N-peptide of caspase-7 must be removed, probably be caspase-3, before efficient activation of the zymogen can occur in vivo. The N-peptide serves to physically sequester the caspase-7 zymogen in a cytosolic location that prevents access by upstream activators, caspase-8, caspase-9 and caspase-10); Homo sapiens [Denault 2003]
- proteolytic modification (the procaspase-7 is cleaved to active enzyme by eliminating the prodomain, blocked by inhibitor carbobenzyloxy-DEVD-fluoromethyl ketone); Homo sapiens [Jang 2008]
- proteolytic modification (viral nucleocapsid protein of transmissible gastroenteritis coronavirus triggers the processing of procaspase 6 in human rectal tumor cell line HRT18jap1); Homo sapiens [Eleouet 2000]

References:
[Strausberg R.L.; Feingold E.A.; Grouse L.H.; Derge J.G.; et al. 2002] Strausberg R.L.; Feingold E.A.; Grouse L.H.; Derge J.G.; et al. Generation and initial analysis of more than 15,000 full-length human and mouse cDNA sequences (2002), Proc. Natl. Acad. Sci. USA, 99, 16899-16903.
[Nakajima 2000] Nakajima, K.; Takahashi, A.; Yaoita, Y. Structure, expression, and function of the Xenopus laevis caspase family (2000), J. Biol. Chem., 275, 10484-10491.
[Garcia-Calvo 1999] Garcia-Calvo, M.; Peterson, E.P.; Rasper, D.M.; Vaillancourt, J.P.; Zamboni, R.; Nicholson, D.W.; Thornberry, N.A. Purification and catalytic properties of human caspase family members (1999), Cell Death Differ., 6, 362-369.
[Thornberry 1997] Thornberry, N.A.; Rano, T.A.; Peterson, E.P.; et al. A combinatorial approach defines specificities of members of the caspase family and granzyme B. Functional relationships established for key mediators of apoptosis (1997), J. Biol. Chem., 272, 17907-17911.
[Fernandes-Alnemri 1996] Fernandes-Alnemri, T.; Armstrong, R.C.; Krebs, J.F.; Srinivasula, S.M.; Wang, L.; Bullrich, F.; Fritz, L.C.; Trapani, J.A.; Tomaselli, K.J.; Litwack, G.; Alnemri, E.S. In vitro activation of CPP32 and Mch3 by Mch4, a novel human apoptotic cysteine protease containing two FADD-like domains (1996), Proc. Natl. Acad. Sci. USA, 93, 7464-7469.
[van de Craen 1997] van de Craen, M.; Vandenabeele, P.; Declercq, W.; van den Brande, I.; van Loo, G.; Molemans, F.; Schotte, P.; van Criekinge, W.; Beyaert, R.; Fiers, W. Characterization of seven murine caspase family members (1997), FEBS Lett., 403, 61-69.
[Eleouet 2000] Eleouet, J.F.; Slee, E.A.; Saurini, F.; Castagne, N.; Poncet, D.; Garrido, C.; Solary, E.; Martin, S.J. The viral nucleocapsid protein of transmissible gastroenteritis coronavirus (TGEV) is cleaved by caspase-6 and -7 during TGEV-induced apoptosis (2000), J. Virol., 74, 3975-3983.
[Lippke 1996] Lippke, J.A.; Gu, Y.; Sarnecki, C.; Caron, P.R.; Su, M.S.S. Identification and characterization of CPP32/Mch2 homolog 1, a novel cysteine protease similar to CPP32 (1996), J. Biol. Chem., 271, 1825-1828.
[Fernandes-Alnemri 1995] Fernandes-Alnemri, T.; Takahashi, A.; Armstrong, R.C.; Krebs, J.; Fritz, L.C.; Tomaselli, K.J.; Wang, L.; Yu, Z.; Croce, C.M.; Salveson, G.; Earnshaw, W.C.; Litwack, G.; Alnemri, E.S. Mch3, a novel human apoptotic cysteine protease highly related to CPP32 (1995), Cancer Res., 55, 6045-6052.
[Juan 1997] Juan, T.S.C.; McNiece, I.K.; Argento, J.M.; Jenkins, N.A.; Gilbert, D.J.; Copeland, N.G.; Fletcher, F.A. Identification and mapping of Casp7, a cysteine protease resembling CPP32 beta, interleukin-1 beta converting enzyme, and CED-3 (1997), Genomics, 40, 86-93.
[Pai J.T.; Brown M.S.; Goldstein J.L. 1996] Pai J.T.; Brown M.S.; Goldstein J.L. Purification and cDNA cloning of a second apoptosis-related cysteine protease that cleaves and activates sterol regulatory element binding proteins (1996), Proc. Natl. Acad. Sci. USA, 93, 5437-5442.
[Machleidt 1998] Machleidt, T.; Geller, P.; Schwandner, R.; Scherer, G.; Kronke, M. Caspase 7-induced cleavage of kinectin in apoptotic cells (1998), FEBS Lett., 436, 51-54.
[Ethell 2001] Ethell, D.W.; Bossy-Wetzel, E.; Bredesen, D.E. Caspase 7 can cleave tumor necrosis factor receptor-I (p60) at a non-consensus motif, in vitro (2001), Biochim. Biophys. Acta, 1541, 231-238.
[Denault 2003] Denault, J.B.; Salvesen, G.S. Human caspase-7 activity and regulation by its N-terminal peptide (2003), J. Biol. Chem., 278, 34042-34050.
[Duan 1996] Duan, H.; Chinnaiyan, A.M.; Hudson, P.L.; Wing, J.P.; He, W.W.; Dixit, V.M. ICE-LAP-3, a novel mammalian homologue at the Caenorhabditis elegans cell death protein Ced-3 is activated during Fas- and tumor necrosis factor-induced apoptosis (1996), J. Biol. Chem., 271, 1621-1625.
[Chiu 2005] Chiu, C.C.; Lin, C.H.; Fang, K. Etoposide (VP-16) sensitizes p53-deficient human non-small cell lung cancer cells to caspase-7-mediated apoptosis (2005), Apoptosis, 10, 643-650.
[Yacobi 2004] Yacobi, K.; Wojtowicz, A.; Tsafriri, A.; Gross, A. Gonadotropins enhance caspase-3 and -7 activity and apoptosis in the theca-interstitial cells of rat preovulatory follicles in culture (2004), Endocrinology, 145, 1943-1951.
[Ohara 2004] Ohara, M.; Hayashi, T.; Kusunoki, Y.; Miyauchi, M.; Takata, T.; Sugai, M. Caspase-2 and caspase-7 are involved in cytolethal distending toxin-induced apoptosis in Jurkat and MOLT-4 T-cell lines (2004), Infect. Immun., 72, 871-879.
[Sironi 2004] Sironi, J.J.; Ouchi, T. STAT1-induced apoptosis is mediated by caspases 2, 3, and 7 (2004), J. Biol. Chem., 279, 4066-4074.
[Clarke 2005] Clarke, C.A; Bennett, L.N.; Clarke, P.R. Cleavage of claspin by caspase-7 during apoptosis inhibits the Chk1 pathway (2005), J. Biol. Chem., 280, 35337-35345.
[Twiddy 2006] Twiddy, D.; Cohen, G.M.; Macfarlane, M.; Cain, K. Caspase-7 is directly activated by the approximately 700-kDa apoptosome complex and is released as a stable XIAP-caspase-7 approximately 200-kDa complex (2006), J. Biol. Chem., 281, 3876-3888.
[Fang 2006] Fang, B.; Boross, P.I.; Tozser, J.; Weber, I.T. Structural and kinetic analysis of caspase-3 reveals role for S5 binding site in substrate recognition (2006), J. Mol. Biol., 360, 654-666.
[Houde 2004] Houde, C.; Banks, K.G.; Coulombe, N.; Rasper, D.; Grimm, E.; Roy, S.; Simpson, E.M.; Nicholson, D.W. Caspase-7 expanded function and intrinsic expression level underlies strain-specific brain phenotype of caspase-3-null mice (2004), J. Neurosci., 24, 9977-9984.
[Hayashi 2006] Hayashi, N.; Shirakura, H.; Uehara, T.; Nomura, Y. Relationship between SUMO-1 modification of caspase-7 and its nuclear localization in human neuronal cells (2006), Neurosci. Lett., 397, 5-9.
[Chen 2006] Chen, D.; Texada, D.E.; Duggan, C.; Deng, Y.; Redens, T.B.; Langford, M.P. Caspase-3 and -7 mediate apoptosis of human Chang's conjunctival cells induced by enterovirus 70 (2006), Virology, 347, 307-322.
[Song 2008] Song, J.J.; Lee, Y.J. Differential cleavage of Mst1 by caspase-7/-3 is responsible for TRAIL-induced activation of the MAPK superfamily (2008), Cell. Signal., 20, 892-906.
[Young 2007] Young, J.E.; Gouw, L.; Propp, S.; Sopher, B.L.; Taylor, J.; Lin, A.; Hermel, E.; Logvinova, A.; Chen, S.F.; Chen, S.; Bredesen, D.E.; Truant, R.; Ptacek, L.J.; La Spada, A.R.; Ellerby, L.M. Proteolytic cleavage of ataxin-7 by caspase-7 modulates cellular toxicity and transcriptional dysregulation (2007), J. Biol. Chem., 282, 30150-30160.
[Li 2008] Li, I.T.; Pham, E.; Chiang, J.J.; Truong, K. FRET evidence that an isoform of caspase-7 binds but does not cleave its substrate (2008), Biochem. Biophys. Res. Commun., 373, 325-329.
[Dorai 2009] Dorai, H.; Kyung, Y.S.; Ellis, D.; Kinney, C.; Lin, C.; Jan, D.; Moore, G.; Betenbaugh, M.J. Expression of anti-apoptosis genes alters lactate metabolism of chinese hamster ovary cells in culture (2009), Biotechnol. Bioeng., 103, 592-608.
[Lamkanfi 2009] Lamkanfi, M.; Moreira, L.O.; Makena, P.; Spierings, D.C.; Boyd, K.; Murray, P.J.; Green, D.R.; Kanneganti, T.D. Caspase-7 deficiency protects from endotoxin-induced lymphocyte apoptosis and improves survival (2009), Blood, 113, 2742-2745.
[Chan 2009] Chan, Q.K.; Ngan, H.Y.; Ip, P.P.; Liu, V.W.; Xue, W.C.; Cheung, A.N. Tumor suppressor effect of follistatin-like 1 in ovarian and endometrial carcinogenesis: a differential expression and functional analysis (2009), Carcinogenesis, 30, 114-121.
[Jen 2009] Jen, C.Y.; Lin, C.Y.; Leu, S.F.; Huang, B.M. Cordycepin induced MA-10 mouse Leydig tumor cell apoptosis through caspase-9 pathway (2009), Evid. Based. Complement Alternat. Med., 2009, 1-10.
[Hashimoto 2008] Hashimoto, T.; Yamauchi, L.; Hunter, T.; Kikkawa, U.; Kamada, S. Possible involvement of caspase-7 in cell cycle progression at mitosis (2008), Genes Cells, 13, 609-621.
[Frydrych 2008] Frydrych, I.; Mlejnek, P. Serine protease inhibitors N-alpha-tosyl-L-lysinyl-chloromethylketone (TLCK) and N-tosyl-L-phenylalaninyl-chloromethylketone (TPCK) do not inhibit caspase-3 and caspase-7 processing in cells exposed to pro-apoptotic inducing stimuli (2008), J. Cell. Biochem., 105, 1501-1506.
[Bressenot 2009] Bressenot, A.; Marchal, S.; Bezdetnaya, L.; Garrier, J.; Guillemin, F.; Plenat, F. Assessment of apoptosis by immunohistochemistry to active caspase-3, active caspase-7, or cleaved PARP in monolayer cells and spheroid and subcutaneous xenografts of human carcinoma (2009), J. Histochem. Cytochem., 57, 289-300.
[Jung 2008] Jung, E.J.; Kim, D.R. Apoptotic cell death in TrkA-overexpressing cells: kinetic regulation of ERK phosphorylation and caspase-7 activation (2008), Mol. Cells, 26, 12-17.
[Jang 2008] Jang, M.; Park, B.C.; Kang, S.; Lee, d.o..H.; Cho, S.; Lee, S.C.; Bae, K.H.; Park, S.G. Mining of caspase-7 substrates using a degradomic approach (2008), Mol. Cells, 26, 152-157.
[Bondarava 2009] Bondarava, M.; Li, T.; Endl, E.; Wehner, F. alpha-ENaC is a functional element of the hypertonicity-induced cation channel in HepG2 cells and it mediates proliferation (2009), Pflugers Arch., 458, 675-687.
[Siniscalco 2008] Siniscalco, D.; Giordano, C.; Fuccio, C.; Luongo, L.; Ferraraccio, F.; Rossi, F.; de Novellis, V.; Roth, K.A.; Maione, S. Involvement of subtype 1 metabotropic glutamate receptors in apoptosis and caspase-7 over-expression in spinal cord of neuropathic rats (2008), Pharmacol. Res., 57, 223-233.
[Akhter 2009] Akhter, A.; Gavrilin, M.A.; Frantz, L.; Washington, S.; Ditty, C.; Limoli, D.; Day, C.; Sarkar, A.; Newland, C.; Butchar, J.; Marsh, C.B.; Wewers, M.D.; Tridandapani, S.; Kanneganti, T.D.; Amer, A.O. Caspase-7 activation by the Nlrc4/Ipaf inflammasome restricts Legionella pneumophila infection (2009), PLoS Pathog., 5, e1000361.
[Stegh 2008] Stegh, A.H.; Kesari, S.; Mahoney, J.E.; Jenq, H.T.; Forloney, K.L.; Protopopov, A.; Louis, D.N.; Chin, L.; DePinho, R.A. Bcl2L12-mediated inhibition of effector caspase-3 and caspase-7 via distinct mechanisms in glioblastoma (2008), Proc. Natl. Acad. Sci. USA, 105, 10703-10708.
[Walsh 2008] Walsh, J.G.; Cullen, S.P.; Sheridan, C.; Luethi, A.U.; Gerner, C.; Martin, S.J. Executioner caspase-3 and caspase-7 are functionally distinct proteases (2008), Proc. Natl. Acad. Sci. USA, 105, 12815-12819.
[Karki 2008] Karki, P.; Dahal, G.R.; Shin, S.Y.; Lee, J.S.; Cho, B.; Park, I.S. Efficient cleavage of Bid and procaspase-7 by caspase-2 at lower pH (2008), Protein Pept. Lett., 15, 1044-1049.
[Lee 2010] Lee, Y.M.; Kang, H.J.; Jang, M.; Kim, M.; Bae, K.H.; Chung, S.J. Large-scale expression in Escherichia coli and efficient purification of precursor and active caspase-7 by introduction of thrombin cleavage sites (2010), Protein Expr. Purif., 69, 29-33.
[Soares 2011] Soares, J.; Lowe, M.M.; Jarstfer, M.B. The catalytic subunit of human telomerase is a unique caspase-6 and caspase-7 substrate (2011), Biochemistry, 50, 9046-9055.
[Edelmann 2011] Edelmann, B.; Bertsch, U.; Tchikov, V.; Winoto-Morbach, S.; Perrotta, C.; Jakob, M.; Adam-Klages, S.; Kabelitz, D.; Schuetze, S. Caspase-8 and caspase-7 sequentially mediate proteolytic activation of acid sphingomyelinase in TNF-R1 receptosomes (2011), EMBO J., 30, 379-394.
[Majerciak 2010] Majerciak, V.; Kruhlak, M.; Dagur, P.K.; McCoy, J.P.; Zheng, Z.M. Caspase-7 cleavage of Kaposi sarcoma-associated herpesvirus ORF57 confers a cellular function against viral lytic gene expression (2010), J. Biol. Chem., 285, 11297-11307.
[Nakatsumi 2010] Nakatsumi, H.; Yonehara, S. Identification of functional regions defining different activity in caspase-3 and caspase-7 within cells (2010), J. Biol. Chem., 285, 25418-25425.
[Mills 2012] Mills, E.; Chen, X.; Pham, E.; Wong, S.; Truong, K. Engineering a photoactivated caspase-7 for rapid induction of apoptosis (2012), ACS Synth. Biol., 1, 75-82.
[Matalova 2012] Matalova, E.; Vanden Berghe, T.; Svandova, E.; Vandenabeele, P.; Healy, C.; Sharpe, P.T.; Tucker, A.S. Caspase-7 in molar tooth development (2012), Arch. Oral Biol., 57, 1474-1481.
[Cassel 2012] Cassel, J.A.; McDonnell, M.E.; Velvadapu, V.; Andrianov, V.; Reitz, A.B. Characterization of a series of 4-aminoquinolines that stimulate caspase-7 mediated cleavage of TDP-43 and inhibit its function (2012), Biochimie, 94, 1974-1981.
[Brentnall 2013] Brentnall, M.; Rodriguez-Menocal, L.; De Guevara, R.L.; Cepero, E.; Boise, L.H. Caspase-9, caspase-3 and caspase-7 have distinct roles during intrinsic apoptosis (2013), BMC Cell Biol., 14, 32.
[Svandova 2014] Svandova, E.; Lesot, H.; Vanden Berghe, T.; Tucker, A.S.; Sharpe, P.T.; Vandenabeele, P.; Matalova, E. Non-apoptotic functions of caspase-7 during osteogenesis (2014), Cell Death Dis., 5, e1366.
[Matalova 2013] Matalova, E.; Lesot, H.; Svandova, E.; Vanden Berghe, T.; Sharpe, P.T.; Healy, C.; Vandenabeele, P.; Tucker, A.S. Caspase-7 participates in differentiation of cells forming dental hard tissues (2013), Dev. Growth Differ., 55, 615-621.
[Cassidy 2012] Cassidy, S.K.; Hagar, J.A.; Kanneganti, T.D.; Franchi, L.; Nunez, G.; ORiordan, M.X. Membrane damage during Listeria monocytogenes infection triggers a caspase-7 dependent cytoprotective response (2012), PLoS Pathog., 8, e1002628.
[Boucher 2012] Boucher, D.; Blais, V.; Denault, J.B. Caspase-7 uses an exosite to promote poly(ADP ribose) polymerase 1 proteolysis (2012), Proc. Natl. Acad. Sci. USA, 109, 5669-5674.
[Hill 2016] Hill, M.E.; MacPherson, D.J.; Wu, P.; Julien, O.; Wells, J.A.; Hardy, J.A. Reprogramming caspase-7 specificity by regio-specific mutations and selection provides alternate solutions for substrate recognition (2016), ACS Chem. Biol., 11, 1603-1612 .
[Martini 2017] Martini, C.; Bedard, M.; Lavigne, P.; Denault, J.B. Characterization of Hsp90 co-chaperone p23 cleavage by caspase-7 uncovers a peptidase-substrate interaction involving intrinsically disordered regions (2017), Biochemistry, 56, 5099-5111 .